4-gamma-glutamylamino-butanoyl-BtrI (cpd22121) in ModelSEED biochemistry

formula C9H15N2O4RS, charge 0; SMILES *SC(=O)CCCNC(=O)CC[C@H]([NH3+])C(=O)[O-]

Synonyms: a 4-(gamma-L-glutamylamino)butanoyl-[BtrI L-glutamyl-carrier protein]

MetaCyc 4-gamma-glutamylamino-butanoyl-BtrI

Formed in:
- ATP + L-Glutamate + GABA-ACP <=> ADP + Phosphate + 4-gamma-glutamylamino-butanoyl-BtrI (rxn23475, EC 6.2.1.-, 6.2.1.39)
Consumed in:
- O2 + FMNH2 + 4-gamma-glutamylamino-butanoyl-BtrI <=> H2O + FMN + 2-H-4-G-glutamylamino-butanoyl-BtrI (rxn23476, EC 1.14.14.-, 1.14.14.13)